MNXR123459: trans-delta2-cis,cis-delta19,31-C50:3-[acyl-carrier protein] reductase

Reaction: NADH (MNXM10) + O-[S-(2E,19Z,31Z-pentacontatrienoylpantetheine)-4'-phosphoryl]-L-serine residue (MNXM13113) + H(+) (MNXM1) = O-[S-(19Z,31Z-pentacontadienoylpantetheine)-4'-phosphoryl]-L-serine residue (MNXM11038) + NAD(+) (MNXM8)
Mass and charge balanced.
EC numbers: 1.3.1.10 (enoyl-[acyl-carrier-protein] reductase (NADPH, Si-specific)); 1.3.1.118 (meromycolic acid enoyl-[acyl-carrier-protein] reductase)

The same reaction in each source database:
- MetaCyc RXN1G-1057 (trans-delta2-cis,cis-delta19,31-C50:3-[acyl-carrier protein] reductase): a cis,cis-delta19,31-C50:2-[acp] + NAD+ <= a trans-delta2-cis,cis-delta19,31-C50:3-[acp] + NADH + H+
- ModelSEED rxn26537 (trans-delta2-cis,cis-delta19,31-C50:3-[acyl-carrier protein] reductase (NADPH, B-specific); RXN1G-1057.c; trans-delta2-cis,cis-delta19,31-C50:3-[acyl-carrier protein] reductase): NADH + H+ + a trans-delta2-cis,cis-delta19,31-C50:3-[acp] = NAD + a cis,cis-delta19,31-C50:2-[acp]
- ModelSEED rxn38551 (trans-delta2-cis,cis-delta19,31-C50:3-[acyl-carrier protein] reductase (NADPH, B-specific); RXN1G-1057.d; trans-delta2-cis,cis-delta19,31-C50:3-[acyl-carrier protein] reductase): NADH + H+ + a trans-delta2-cis,cis-delta19,31-C50:3-[acp] = NAD + a cis,cis-delta19,31-C50:2-[acp]
